HSF1 mediated stress response of heavy metals
HSF1 mediated stress response of heavy metals. Christoph Steurer, et al. PLoS One. 2018;13(12):e0209077. PMC6300263, F6

Heavy metal stress acts on the heat shock pathway by activating HSF1 which interacts with the HSEs of target genes. Of key importance in this respect are affinity and position of the HSEs within the target promoter. Consensus HSEs were used to generate a high sensitivity reporter construct for detection of heavy metals.

Possible Homo sapiens genes, matched automatically to the figure's text: HSPA1A, HSD17B6, HPSE
